Acetyl Coenzyme A
Mus musculus, Comparative Toxicogenomics Database, MeSH D000105

Acetyl Coenzyme A binds to protein:
- Kat2b (PMID 28077572)

Interactions in context:
- ACLY protein affects the abundance of Acetyl Coenzyme A (PMID 36933457)
- ACLY protein results in increased abundance of Acetyl Coenzyme A (PMID 28077572)
- APP protein affects the localization of Acetyl Coenzyme A (PMID 16122837)
- IL1B protein affects the reaction [APP protein affects the localization of Acetyl Coenzyme A] (PMID 16122837)
- [Fluoxetine results in decreased expression of G6PC1 protein] which results in increased abundance of Acetyl Coenzyme A (PMID 33179799)
- METRNL protein inhibits the reaction [Dietary Fats results in decreased abundance of Acetyl Coenzyme A] (PMID 30213948)

Effects on cell and tissue processes:
- [Cadmium Chloride affects acetyl-CoA metabolic process] which results in decreased abundance of Acetyl Coenzyme A, in Kidney Tubules, Proximal (PMID 26235813)
- [Glyphosate affects acetyl-CoA metabolic process] which results in increased abundance of Acetyl Coenzyme A, in Testis (PMID 37087751)
- [Dietary Fats affects acyl-CoA metabolic process] which results in decreased abundance of Acetyl Coenzyme A, in Liver (PMID 28077572)
- [Dietary Fats affects acyl-CoA metabolic process] which results in decreased abundance of Acetyl Coenzyme A, in Pancreas (PMID 28077572)
- celastrol inhibits the reaction [[Dietary Fats affects coenzyme A metabolic process] which results in decreased abundance of Acetyl Coenzyme A], in Quadriceps Muscle (PMID 35679966)
- [Dietary Fats affects coenzyme A metabolic process] which results in decreased abundance of Acetyl Coenzyme A, in Quadriceps Muscle (PMID 35679966)
